MNXR179291: 3.6.1.17-RXN

Reaction: GMP + GTP = P(1),P(4)-bis(5'-guanosyl) tetraphosphate
Not balanced or not checked.
Compounds:
- GMP (MNXM1101285; chebi:58115), C10H12N5O8P, charge -2, SMILES NC1=NC2=C(N=CN2[C@@H]2O[C@H](COP(=O)([O-])[O-])[C@@H](O)[C@H]2O)C(=O)N1
- GTP (MNXM1103553; chebi:37565), C10H12N5O14P3, charge -4, SMILES NC1=NC2=C(N=CN2[C@@H]2O[C@H](COP(=O)([O-])OP(=O)([O-])OP(=O)([O-])[O-])[C@@H](O)[C@H]2O)C(=O)N1
- P(1),P(4)-bis(5'-guanosyl) tetraphosphate (MNXM1102064; chebi:57553), C20H24N10O21P4, charge -4, SMILES NC1=NC2=C(N=CN2[C@@H]2O[C@H](COP(=O)([O-])OP(=O)([O-])OP(=O)([O-])OP(=O)([O-])OC[C@H]3O[C@@H](N4C=NC5=C4N=C(N)NC5=O)[C@H](O)[C@@H]3O)[C@@H](O)[C@H]2O)C(=O)N1
EC numbers: 3.6.1.17 (bis(5'-nucleosyl)-tetraphosphatase (asymmetrical))

The same reaction in each source database:
- ModelSEED rxn30588 (3.6.1.17-RXN; reac_113): GppppG = GTP + GMP
